splitomicin
organism not stated, Comparative Toxicogenomics Database, MeSH C444426

Splitomicin results in decreased activity of protein:
- SIRT1 (PMID 23525482)
